#   1,3-beta-glucan synthase

Organism: Saccharomyces cerevisiae S288C

## Reactions catalysed
1,3-β-D-Glucan + Uridine 5'-diphosphate <=> Uridine diphosphate glucose + 1,3-β-D-Glucan

## Subunits
1,3-beta-glucan synthase component GSC2 (GSC2, UniProt P40989), EC 2.4.1.34. Alternate catalytic subunit of the 1,3-beta-glucan synthase (GS). Synthesizes 1,3-beta-glucan, a major structural component of the yeast cell wall. Required for spore wall assembly. Negative regulation of activity by SMK1 is important for spore wall deposition. Activity is positively regulated by RHO1. - UniProt
1,3-beta-D-glucan synthase FKS1 (FKS1, CND1, CWH53, ETG1, GSC1, PBR1, UniProt P38631), EC 2.4.1.34. Alternate catalytic subunit of the 1,3-beta-glucan synthase (GS). Synthesizes 1,3-beta-glucan, a major structural component of the yeast cell wall. Involved in cell wall synthesis, maintenance and cell wall remodeling.
1,3-beta-glucan synthase FKS3 (FKS3, UniProt Q04952), EC 2.4.1.34. Required for spore wall assembly.